# CEP290
Organism: Homo sapiens
Identifier: O15078
Protein name: Centrosomal protein of 290 kDa

Regulation collected from pathway and interaction resources:
CNTRL (Centriolin) inhibits CEP290 [SIGNOR, Wang; PMID 18694559]
TCTN1 (Tectonic-1) acts on CEP290 [Cellinker; PMID 21725307]
Binding partners, no direction known: CALM3 [HINT, IntAct; PMID 18694559, 23446637, 33961781, 35271311]; CCP110 [HINT, IntAct, Wang; PMID 18694559, 21620453, 22441691, 24421332, 26638075]; CEP131 [HINT, IntAct, Wang; PMID 24816561, 26638075]; CEP162 [HINT, IntAct; PMID 23644468, 26638075]; CEP43 [HINT, Wang; PMID 26496610, 26638075]; CEP76 [HINT, Wang; PMID 21620453, 22441691, 24421332, 26638075]; IQCB1 [HINT, IntAct; PMID 18723859, 21565611, 23446637, 25552655, 26638075, 33961781]; PCM1 [HINT, IntAct, Wang; PMID 24421332, 26638075, 18772192]; PCNT [HINT, Wang; PMID 18694559, 26638075]

Intercellular roles and location: adhesion, cell adhesion, ecm, intracellular, plasma membrane